mmu-miR-3105-5p
Mus musculus, miRTarBase

Content: experimentally tested microRNA to target interactions; genes are those of the organism named

Weak evidence from HITS-CLIP, PMID 21258322 (9):
Clns1a, Hacd3, Kcnc1, Lpcat2b, Nup214, Phlpp2, Ptp4a3, Slc15a1, Xpo7

Weak evidence from HITS-CLIP, PMID 23142080 (2):
Atg5, Cst3
